Relations of Homo sapiens ZNF341 in Comparative Toxicogenomics Database, through Pathway Commons
Gene-to-gene relations here were derived automatically, often by joining two papers through a shared chemical. They need not mean that one gene acts on the other.

ZNF341 has its expression controlled by NOG [PMID 27188386].
ZNF341 is affected by 2,2',4,4'-Tetrabromodiphenyl ether [PMID 19095052]; Aflatoxin B2 alpha [PMID 30157460]; Zinc deficiency [PMID 22171008]; benzo[e]pyrene [PMID 30157460]; cadmium atom [PMID 35301059]; cannabidiol [PMID 33244087]; disodium selenite [PMID 18175754]; dorsomorphin [PMID 27188386]; methapyrilene [PMID 30157460]; methyl methanesulfonate [PMID 23649840]; sunitinib [PMID 31533062]; urethane [PMID 28818685]; valproic acid [PMID 23179753, 25979313, 26272509, 27188386, 28001369].